A compound

[Properties]
  Formula: C12H8F3N5O3S
  Exact mass: 359.03
  Mol weight: 359.2838

[Classification]
  Pesticides > Pesticides > Herbicides > Anilide herbicides

This compound is Florasulam.
KEGG compound C18850

[Cross-references]
  CAS: 145701-23-1
  PubChem: 124489522
  ChEBI: 82009
